N-acetylsphingosine
organism not stated, Comparative Toxicogenomics Database, MeSH C064769

Interactions in context:
- N-acetylsphingosine promotes the reaction [TNF protein results in increased activity of CASP8 protein] (PMID 10792026)
- N-acetylsphingosine promotes the reaction [TNF protein promotes the reaction [TNFRSF1A protein binds to TRADD protein]] (PMID 10792026)

Effects on cell and tissue processes:
- N-acetylsphingosine inhibits the reaction [8-bromocyclic GMP inhibits the reaction [TNF protein results in increased apoptotic DNA fragmentation]], in U937 Cells (PMID 10792026)
- N-acetylsphingosine inhibits the reaction [fumonisin B1 promotes the reaction [TNF protein results in increased apoptotic DNA fragmentation]], in U937 Cells (PMID 10792026)
- N-acetylsphingosine inhibits the reaction [[S-Nitroso-N-Acetylpenicillamine results in increased abundance of Nitric Oxide] inhibits the reaction [TNF protein results in increased apoptotic DNA fragmentation]], in U937 Cells (PMID 10792026)
- N-acetylsphingosine inhibits the reaction [tricyclodecane-9-yl-xanthogenate inhibits the reaction [TNF protein results in increased apoptotic DNA fragmentation]], in U937 Cells (PMID 10792026)
- N-acetylsphingosine promotes the reaction [TNF protein results in increased apoptotic DNA fragmentation], in U937 Cells (PMID 10792026)
- N-acetylsphingosine inhibits the reaction [8-bromocyclic GMP inhibits the reaction [TNF protein results in increased apoptotic process]], in U937 Cells (PMID 10792026)
- N-acetylsphingosine inhibits the reaction [fumonisin B1 promotes the reaction [TNF protein results in increased apoptotic process]], in U937 Cells (PMID 10792026)
- N-acetylsphingosine inhibits the reaction [[S-Nitroso-N-Acetylpenicillamine results in increased abundance of Nitric Oxide] inhibits the reaction [TNF protein results in increased apoptotic process]], in U937 Cells (PMID 10792026)
- N-acetylsphingosine inhibits the reaction [tricyclodecane-9-yl-xanthogenate inhibits the reaction [TNF protein results in increased apoptotic process]], in U937 Cells (PMID 10792026)
- N-acetylsphingosine promotes the reaction [TNF protein results in increased apoptotic process], in U937 Cells (PMID 10792026)
